L-kynurenine degradation in Geobacillus thermodenitrificans (strain NG80-2)

Class: Amino-acid degradation

Sub-pathway: L-alanine and anthranilate from L-kynurenine
Step 1 of 1: Kynureninase, gene kynU (GTNG_3166), UniProt A4IT57, EC 3.7.1.3
  L-kynurenine + H2O = anthranilate + L-alanine + H(+) [RHEA:16813]
  3-hydroxy-L-kynurenine + H2O = 3-hydroxyanthranilate + L-alanine + H(+) [RHEA:25143]
  Cofactors: pyridoxal 5'-phosphate
  Function: Catalyzes the cleavage of L-kynurenine (L-Kyn) and L-3-hydroxykynurenine (L-3OHKyn) into anthranilic acid (AA) and 3-hydroxyanthranilic acid (3-OHAA), respectively.
  Evidence for the pathway: by sequence model
